(2S)-2-amino-4-deoxychorismate + L-glutamine + H2O = 4-amino-4-deoxychorismate + L-glutamate + NH4(+)
Rhea reaction RHEA:69568

Left side:
- (2S)-2-amino-4-deoxychorismate [2-azaniumyl-2-deoxyisochorismate]: CHEBI:58792; formula C10H10NO5, charge -1; SMILES C=C(O[C@H]1C=CC=C(C(=O)[O-])[C@@H]1[NH3+])C(=O)[O-]
- L-glutamine [L-glutamine zwitterion]: CHEBI:58359; formula C5H10N2O3, charge 0; SMILES NC(=O)CC[C@H]([NH3+])C(=O)[O-]
- H2O [water]: CHEBI:15377; formula H2O, charge 0; SMILES O
Right side:
- 4-amino-4-deoxychorismate [4-amino-4-deoxychorismate(1−)]: CHEBI:58406; formula C10H10NO5, charge -1; SMILES C=C(O[C@@H]1C=C(C(=O)[O-])C=C[C@H]1[NH3+])C(=O)[O-]
- L-glutamate [L-glutamate(1−)]: CHEBI:29985; formula C5H8NO4, charge -1; SMILES [NH3+][C@@H](CCC(=O)[O-])C(=O)[O-]
- NH4(+) [ammonium]: CHEBI:28938; formula H4N, charge 1; SMILES [NH4+]
Reaction SMILES (left to right): C=C(O[C@H]1C=CC=C(C(=O)[O-])[C@@H]1[NH3+])C(=O)[O-].NC(=O)CC[C@H]([NH3+])C(=O)[O-].[H]O[H]>>C=C(O[C@@H]1C=C(C(=O)[O-])C=C[C@H]1[NH3+])C(=O)[O-].[NH3+][C@@H](CCC(=O)[O-])C(=O)[O-].[H][N+]([H])([H])[H]
Status: approved, chemically balanced.
Comment: Multi-step reaction: RHEA:15889 + RHEA:69532 RHEA:69568 part of RHEA:69528

Literature: PMID:19275258
